Organism: Mus musculus

Receptors in cell-cell communication lists:
1. Atrn (Attractin): listed by OmniPath ligrecextra; stimulation; PMID 11137996
2. F11r (Junctional adhesion molecule A): listed by OmniPath ligrecextra; PMID 11447115
3. G3UWB6: listed by OmniPath ligrecextra; inhibition; PMID 9058374, 20371771
4. Mc2r (Adrenocorticotropic hormone receptor): listed by OmniPath ligrecextra; inhibition; PMID 9058374, 20371771
5. Mc3r (Melanocortin receptor 3): listed by OmniPath ligrecextra; inhibition; PMID 9058374, 20371771
6. Mc4r (Melanocortin receptor 4): listed by OmniPath ligrecextra; inhibition; PMID 9058374, 20371771
7. Mgrn1 (E3 ubiquitin-protein ligase MGRN1): listed by OmniPath ligrecextra; stimulation; PMID 12851328, 21460229

Ligand: Asip
Protein name: Agouti-signaling protein